D-Proline (cpd00567) in ModelSEED biochemistry

formula C5H9NO2, charge 0, mass 114.0; SMILES O=C([O-])[C@H]1CCC[NH2+]1; InChIKey ONIBWKKTOPOVIA-SCSAIBSYSA-N

Synonyms: (2R)-pyrrolidinium-2-carboxylate

KEGG C00763; MetaCyc D-PROLINE; ChEBI 57726; BiGG pro__D

Formed in:
- L-Proline <=> D-Proline (rxn00933, EC 5.1.1.4)
- 5-Aminopentanoate + Lipoate <=> D-Proline + Dihydrolipoate (rxn02029, EC 1.21.4.1, 1.4.1.12)
- 3 H+ + Linatine => L-Glutamine + D-Proline (rxn02072)
- H+ + 5-Aminopentanoate + Oxidized-PrdC-Proteins <=> D-Proline + Reduced-PrdC-Proteins (rxn46383, EC 1.21.4.1)
- 5-Aminopentanoate + [PrdC protein]-Se-L-selenocysteinyl-S-L-cysteine <=> D-Proline + [PrdC protein]-L-selenocysteine/L-cysteine (rxn48778)
- H+ [outside] + D-Proline [outside] <=> H+ [inside] + D-Proline [inside] (rxn56966)
Consumed in:
- O2 + D-Proline => H2O2 + H+ + 1-Pyrroline-2-carboxylate (rxn02071, EC 1.4.3.3)
- D-Proline + Dihydrolipoate => 5-Aminopentanoate + (R)-Lipoic acid (rxn15368, EC 1.21.4.1)
- D-Proline + A <=> 1-Pyrroline-2-carboxylate + AH2 (rxn16338, EC 1.5.99.13)
- NADH + H+ + D-Proline <=> NAD + 5-Aminopentanoate (rxn20606, EC 1.21.4.1)
- D-Proline + Acceptor <=> H+ + 1-Pyrroline-2-carboxylate + Donor-H2 (rxn21469, EC 1.5.99.13)
- D-Proline + Ubiquinones <=> H+ + 1-Pyrroline-2-carboxylate + Ubiquinols (rxn21478, EC 1.4.5.-)
- D-Proline + Ubiquinone-8 => H+ + 1-Pyrroline-2-carboxylate + Ubiquinol-8 (rxn37041, EC 1.4.5.-)
- D-Proline + Ubiquinone-9 => H+ + 1-Pyrroline-2-carboxylate + ubiquinol(9) (rxn37042, EC 1.4.5.-)
- D-Proline + Ubidecarenone => H+ + 1-Pyrroline-2-carboxylate + ubiquinol(10) (rxn37043, EC 1.4.5.-)
- D-Proline + Sulfur-Acceptors <=> 3 H+ + 1-Pyrroline-2-carboxylate + Donor-H2 (rxn49783)